Text mining of the figure suggests these Homo sapiens genes: NGF, MYD88, EGFR, IRAK1, TRAF2, AHR, CDC37, ARNT, PTGS2, HSD17B7

Caption: Multiple factors regulate COX-2 expression. Estrogen (E2), omega-3 PUFA and IL-1β promote COX-2 expression through the NF-κB signaling pathway. IL-1β stimulates the phosphorylation of MERK, p38 and JNK, then CRE and NF-κB p65 bind to sites on the COX-2 promoter to increase COX-2 expression. In hypoxic conditions, activated HIF-1α will suppress DUSP2 expression directly, and then result in the hypersensitivity of COX-2 in response to proinflammatory stimuli (e.g. IL-1β). Elevated NGF markedly upregulates the expression of PTGS2/COX-2 via the PI3K/AKT signaling pathway. Environmental pollutants, for example HCB and CB126, are known to act via the AhR. These organic compounds have some biological effects mediated by the activation of the cytosolic AhR complex (AhR-dioxin-c-Src), and regulate PTGS2 transcription indirectly. The combination of organic compounds and AhR induces HSD17B7 expression and results in the upregulation of E2, IL-6 and IL-8, which will further promote COX-2 expression.
Paper: Cyclooxygenase-2 in Endometriosis. Zhen-Zhen Lai, et al. Int J Biol Sci. 2019;15(13):2783-2797. PMC6909960, Figure 1
Pathway figure: Multiple factors regulate COX-2 expression
